Glycan: (Gal)1 (GalNAc)1 (GlcNAc)1 (LFuc)1 (Neu5Ac)1
KEGG glycan G06769

## Properties
Mass: 1023.9
Composition: (Gal)1 (GalNAc)1 (GlcNAc)1 (LFuc)1 (Neu5Ac)1

## Cross-references
CCSD
GlyTouCan: G20061RO
JCGGDB: JCGG-STR012699
